YPL162C (SGD:S000006083)
Organism: Saccharomyces cerevisiae S288C
Type: Gene Ontology causal activity model

Annotated activities:
- YPL162C has no recorded molecular function [GO_REF:0000015]
- YPL162C has no recorded biological process [GO_REF:0000015]
Other statements:
- YPL162C (located in fungal-type vacuole membrane) [PMID 14562095]